(4Z,7Z,10Z,13Z,16Z)-docosa-4,7,10,13,16-pentaenoate (cpd35641) in ModelSEED biochemistry

formula C22H33O2, charge -1, mass 329.501; SMILES CCCCC/C=C\C/C=C\C/C=C\C/C=C\C/C=C\CCC(=O)[O-]; InChIKey AVKOENOBFIYBSA-WMPRHZDHSA-M

Synonyms: (4Z,7Z,10Z,13Z,16Z)-docosa-4,7,10,13,16-pentaenoic acid; (4Z,7Z,10Z,13Z,16Z)-docosapentaenoate; 22:5n-6; C22:5(omega-6)(1-); all-cis-docosa-4,7,10,13,16-pentaenoate; n-6 docosapentaenoate; n-6 docosapentaenoic acid; osbond acid

MetaCyc CPD-17364; ChEBI 77226

Consumed in:
- O2 + (4Z,7Z,10Z,13Z,16Z)-docosa-4,7,10,13,16-pentaenoate => 14-hydroperoxy-(4Z,7Z,10Z,12E,16Z)-docosapentaenoate (rxn53021)
- O2 + (4Z,7Z,10Z,13Z,16Z)-docosa-4,7,10,13,16-pentaenoate => (17S)-hydroperoxy-(4Z,7Z,10Z,13Z,15E)-docosapentaenoate (rxn53022)
- O2 + (4Z,7Z,10Z,13Z,16Z)-docosa-4,7,10,13,16-pentaenoate + reduced [NADPH--hemoprotein reductase] <=> H2O + H+ + 20-hydroxy-(4Z,7Z,10Z,13Z,16Z)-docosapentaenoate + oxidized [NADPH--hemoprotein reductase] (rxn53077)
- 2 O2 + (4Z,7Z,10Z,13Z,16Z)-docosa-4,7,10,13,16-pentaenoate => (10,17S)-dihydroperoxy-(4Z,7Z,11Z,13Z,15E)-docosapentaenoate (rxn53084)